# LTE4 (made or released through DPEP2)
Organism: Homo sapiens

Receptors in cell-cell communication lists:
- CYSLTR1 (Cysteinyl leukotriene receptor 1): listed by CellChatDB v2; CysLTs signalling; non-protein signaling; PMID 33753496
- CYSLTR2 (Cysteinyl leukotriene receptor 2): listed by CellChatDB v2; CysLTs signalling; non-protein signaling; PMID 33753496